Candidate Homo sapiens genes, from OCR of the figure and alias matching: WNT3, WNT8A, WNT5A, WNT2B, WNT8B, WNT10B, WNT11, WNT2, WNT5B, WNT3A, SHH, WNT6, IHH, DHH, WNT9A, NOTCH3, NOTCH4, WNT1, WNT7B, WNT9B, WNT10A, WNT7A, NOTCH2, SFN, WNT4, NOTCH1, WNT16

Caption: Modulating effects of bioactive food components on niche signaling pathways and crosstalks among them in cancer stem cells. The self-renewal characteristic of stem cells is maintained by various niche signaling pathways including Wnt, Notch, and Hedgehog and modified by direct and/or indirect interactions among different signaling pathways in this regulation. A number of bioactive food components including genistein, sulforaphane, vitamin D, EGCG, curcumin, dietary cholesterol, and piperin are shown to inhibit the abnormally upregulated Wnt signaling pathway in cancer stem cells. Dotted lines indicate likely events without evidence yet. Arrows represent stimulation and lines with blunted ends indicate inhibition. Palmitic acid, cholesterol, and glycine shown inside the circle indicate the modification of ligands for the activation of the pathway. The left-side of ligands indicates the amino-terminal and the right-side, carboxyl terminal. SFN: sulforaphane, EGCG: (−)-epigallocatechin-3-gallate, pal: palmitic acid, gly: glycine, cho: cholesterol.
Paper: Cancer Stem Cells: Potential Target for Bioactive Food Components. Young S. Kim, et al. J Nutr Biochem. ;23(7):691-698. PMC4518442, F1
Pathway figure: Modulating effects of bioactive food components on niche signaling pathways and crosstalks among them in cancer stem cells
